CPD-18035 (cpd36180) in ModelSEED biochemistry

formula C16H31N2O7PRS, charge -2; SMILES *[NH2+][C@@H](COP(=O)([O-])OCC(C)(C)[C@@H](O)C(=O)NCCC(=O)NCCSCCCCC)C(*)=O

Synonyms: a triketide-ACP; a triketide-[acp]; an n-hexane-ACP

MetaCyc CPD-18035

Formed in:
- 3 NADPH + 3 Acetyl-CoA + 2 H+ + ACP <=> H2O + 3 NADP + 3 CoA + CO2 + CPD-18035 (rxn42374)
Consumed in:
- NH3 + Oxaloacetate + CPD-18035 <=> 3 H2O + Fusaric acid + ACP (rxn43918)